Candidate Mus musculus genes, from OCR of the figure and alias matching: 1T, Hif1a, smc

Caption: Prior to recruitment to the atherosclerotic plaque, monocytes exhibit a ‘primed’ inflammatory phenotype, characterized by enhanced inflammatory responses that correspond to increases in both glycolysis and oxidative phosphorylation. Within the plaque microenvironment, a variety of stimuli including lipids, cytokines, cell apoptosis and necrosis, hypoxia, and hyperglycemia can all regulate macrophage metabolic reprogramming and subsequent function. Distinct macrophage phenotypes have been identified within the plaque, including M[IL-4]-like, M(Ox), M[LPS+IFNg]-like, and hypoxia-associated macrophages. These different flavors of macrophages are each associated with distinct metabolic signatures and inflammatory functions. PPP, pentose phosphate pathway; FAO, fatty acid oxidation; TCA, tricarboxylic acid cycle, OXPHOS, oxidative phosphorylation; GLUT-1, glucose transporter-1; HIF-1α, hypoxia-inducible factor-1-alpha; PPARγ, Peroxisome proliferator-activated receptor gamma; NRF2, nuclear factor 2
Paper: Regulation of Macrophage Immunometabolism in Atherosclerosis. Graeme J Koelwyn, et al. Nat Immunol. 2018 Jun;19(6):526-537. PMC6314674, F2
Pathway figure: Macrophage Metabolic reprogramming in the atherosclerotic plaque
